Pathway: chorismate biosynthesis
Organism: Acinetobacter baumannii (strain ACICU)

Class: Metabolic intermediate biosynthesis

Sub-pathway: chorismate from D-erythrose 4-phosphate and phosphoenolpyruvate
Step 2 of 7: 3-dehydroquinate synthase, gene aroB (ACICU_03388), UniProt B2I0J2, EC 4.2.3.4
  7-phospho-2-dehydro-3-deoxy-D-arabino-heptonate = 3-dehydroquinate + phosphate [RHEA:21968]
  Cofactors: Co(2+), Zn(2+), NAD(+)
  Location: Cytoplasm
  Evidence for the pathway: by sequence model
Step 3 of 7: 3-dehydroquinate dehydratase, gene aroQ (ACICU_02135), UniProt B2I3H4, EC 4.2.1.10
  3-dehydroquinate = 3-dehydroshikimate + H2O [RHEA:21096]
  Evidence for the pathway: by sequence model
Step 4 of 7: Shikimate dehydrogenase (NADP(+)), gene aroE (ACICU_03310), UniProt B2HZQ2, EC 1.1.1.25
  shikimate + NADP(+) = 3-dehydroshikimate + NADPH + H(+) [RHEA:17737]
  Evidence for the pathway: by sequence model
Step 7 of 7: Chorismate synthase, gene aroC (ACICU_01730), UniProt B2I0B7, EC 4.2.3.5
  5-O-(1-carboxyvinyl)-3-phosphoshikimate = chorismate + phosphate [RHEA:21020]
  Cofactors: FMNH2
  Function: Catalyzes the anti-1,4-elimination of the C-3 phosphate and the C-6 proR hydrogen from 5-enolpyruvylshikimate-3-phosphate (EPSP) to yield chorismate, which is the branch point compound that serves as the starting substrate for the three terminal pathways of aromatic amino acid biosynthesis. This reaction introduces a second double bond into the aromatic ring system.
  Evidence for the pathway: by sequence model
